Kinetic measurements of one enzymatic reaction
Enterococcus faecium: D-alanine---D-alanine ligase (EC 6.3.2.4), vanA (P25051). Source: Identification of vancomycin resistance protein VanA as a D-alanine:D-alanine ligase of altered substrate specificity (PMID 1998664).
  forward direction; recombinant; pH 8.6; Km(D-Phenylalanine) 0.006 M, concentration(D-Alanine) 0.005 M
  forward direction; recombinant; pH 8.6; concentration(D-Phenylalanine) 0.005 M, Km(D-Alanine) 0.0064 M

Reaction: ATP + D-Alanine + D-Phenylalanine <-> ADP + Phosphate + D-Alanyl-D-phenylalanine (SABIO-RK)